PNLIPRP3 (Homo sapiens): relations recorded in Comparative Toxicogenomics Database

PNLIPRP3 is affected by 17beta-hydroxy-5alpha-androstan-3-one [PMID 29581250]; 3,4-dichloroaniline [PMID 24172598]; Gold [PMID 29705079]; Lactic Acid [PMID 30851411]; benzo[a]pyrene [PMID 27901495]; cannabidiol [PMID 33244087]; cyclosporin A [PMID 20106945, 27989131]; diuron [PMID 24172598]; nickel atom [PMID 24768652, 25583101]; sodium arsenite [PMID 34032870]; temozolomide [PMID 31758290].